MNXR161417: Phospholipid: diacylglycerol acyltransferase (16:1(9Z)/14:0/18:3(6Z,9Z,12Z))

Reaction: 1,2-Diacyl-sn-glycerol(16:1(9Z)/14:0) (MNXM1091519) + Phosphatidylethanolamine(20:5(5Z,8Z,11Z,14Z,17Z)/18:3(6Z,9Z,12Z)) (MNXM1093906) = 1-20:5(5Z,8Z,11Z,14Z,17Z)-2-lysophosphatidylethanolamine (MNXM1091657) + Triacylglycerol (16:1(9Z)/14:0/18:3(6Z,9Z,12Z)) (MNXM1094189)
Not balanced or not checked.
Compounds:
- 1,2-Diacyl-sn-glycerol(16:1(9Z)/14:0) (MNXM1091519; biggM:12dgr1619Z140)
- Phosphatidylethanolamine(20:5(5Z,8Z,11Z,14Z,17Z)/18:3(6Z,9Z,12Z)) (MNXM1093906; biggM:pe205n3183n6)
- 1-20:5(5Z,8Z,11Z,14Z,17Z)-2-lysophosphatidylethanolamine (MNXM1091657; biggM:1agpe205)
- Triacylglycerol (16:1(9Z)/14:0/18:3(6Z,9Z,12Z)) (MNXM1094189; biggM:tag1619Z140183n6)

The same reaction in each source database:
- BiGG PLDAGAT_HDE_MYRS_GLNA_PE_15_c (Phospholipid: diacylglycerol acyltransferase (16:1(9Z)/14:0/18:3(6Z,9Z,12Z))): 1-20:5(5Z,8Z,11Z,14Z,17Z)-2-lysophosphatidylethanolamine + Triacylglycerol (16:1(9Z)/14:0/18:3(6Z,9Z,12Z)) = 1,2-Diacyl-sn-glycerol(16:1(9Z)/14:0) + Phosphatidylethanolamine(20:5(5Z,8Z,11Z,14Z,17Z)/18:3(6Z,9Z,12Z))
